# 6,7-dimethyl-8-ribityllumazine synthase (gene RIBH, UniProt Q83FM6, HMDBP13891); also called DMRL synthase, LS, Lumazine synthase

Organism: Tropheryma whipplei str. Twist
EC: 2.5.1.78
Specific function: Catalyzes the formation of 6,7-dimethyl-8-ribityllumazine by condensation of 5-amino-6-(D-ribitylamino)uracil with 3,4-dihydroxy-2-butanone 4-phosphate. This is the penultimate step in the biosynthesis of riboflavin.
Domains: DMRL_synthase (PF00885)

## Associated metabolites
Lumazine

## Pathways
Biosynthesis of cofactors (map01240); Biosynthesis of secondary metabolites (map01110); riboflavin biosynthesis; Riboflavin metabolism (map00740)

## Gene Ontology
Biological process: riboflavin biosynthetic process
Cellular component: riboflavin synthase complex
Molecular function: 6,7-dimethyl-8-ribityllumazine synthase activity

## References
PMID 12902375